A lipid-related gene of Macaca mulatta (LIPID MAPS Proteome Database).

Name of this entry: RBP3, retinol binding protein 3, interstitial (Macaca mulatta).